Pathway figure: Diagram depicting the relationship between clusterin, the intrinsic and extrinsic apoptotic cascades, and histone deacetylases
Paper: Multiple pathways regulating the anti-apoptotic protein clusterin in breast cancer. Melissa K. Ranney, et al. Biochim Biophys Acta. ;1772(9):1103-1111. PMC3518415, F7
Text mining of the figure suggests these Homo sapiens genes: CASP2, CASP9, CASP5, CASP1, CASP3, CASP12, CASP8, CASP14, CASP10, CASP4, CASP6, CASP7

Caption: Diagram depicting the relationship between clusterin, the intrinsic and extrinsic apoptotic cascades, and histone deacetylases. We have shown that clusterin co-localizes with mitochondria and suppresses cytochrome c release, which triggers apoptosis. Clusterin is regulated by the proteasome, although it is unclear if this regulation is direct. The clusterin-mediated inhibition of the intrinsic apoptotic pathway can be bypassed by activation of the extrinsic pathway, although the precise mechanism through which histone deacetylases perform this function is not known.
